UMP biosynthesis via de novo pathway in Staphylococcus epidermidis (strain ATCC 12228 / FDA PCI 1200)

Class: Pyrimidine metabolism

Sub-pathway: (S)-dihydroorotate from bicarbonate
Step 1 of 3: Carbamoyl phosphate synthase small chain, gene carA (SE_0878), UniProt Q8CPJ5, EC 6.3.5.5
  hydrogencarbonate + L-glutamine + 2 ATP + H2O = carbamoyl phosphate + L-glutamate + 2 ADP + phosphate + 2 H(+) [RHEA:18633]
  L-glutamine + H2O = L-glutamate + NH4(+) [RHEA:15889]
  Evidence for the pathway: by sequence model
Step 1 of 3: Carbamoyl phosphate synthase large chain, gene carB (SE_0879), UniProt Q8CPJ4, EC 6.3.4.16, 6.3.5.5
  hydrogencarbonate + L-glutamine + 2 ATP + H2O = carbamoyl phosphate + L-glutamate + 2 ADP + phosphate + 2 H(+) [RHEA:18633]
  hydrogencarbonate + NH4(+) + 2 ATP = carbamoyl phosphate + 2 ADP + phosphate + 2 H(+) [RHEA:18029]
  Cofactors: Mg(2+), Mn(2+)
  Evidence for the pathway: by sequence model
Step 2 of 3: Aspartate carbamoyltransferase catalytic subunit, gene pyrB (SE_0876), UniProt Q8CPJ7, EC 2.1.3.2
  carbamoyl phosphate + L-aspartate = N-carbamoyl-L-aspartate + phosphate + H(+) [RHEA:20013]
  Evidence for the pathway: by sequence model
Step 3 of 3: Dihydroorotase, gene pyrC (SE_0877), UniProt Q8CPJ6, EC 3.5.2.3
  (S)-dihydroorotate + H2O = N-carbamoyl-L-aspartate + H(+) [RHEA:24296]
  Cofactors: Zn(2+)
  Evidence for the pathway: by sequence model

Sub-pathway: UMP from orotate
Step 1 of 2: Orotate phosphoribosyltransferase, gene pyrE (SE_0881), UniProt Q8CSW7, EC 2.4.2.10
  orotidine 5'-phosphate + diphosphate = orotate + 5-phospho-alpha-D-ribose 1-diphosphate [RHEA:10380]
  Cofactors: Mg(2+)
  Evidence for the pathway: by sequence model
Step 2 of 2: Orotidine 5'-phosphate decarboxylase, gene pyrF (SE_0880), UniProt Q8CPJ3, EC 4.1.1.23
  orotidine 5'-phosphate + H(+) = UMP + CO2 [RHEA:11596]
  Evidence for the pathway: by sequence model
